IGHV3-30 (Homo sapiens): relations recorded in Comparative Toxicogenomics Database

IGHV3-30 is affected by chromium(6+) [PMID 28596144].